Text mining of the figure suggests these Homo sapiens genes: TIRAP, MYD88, IRAK4, IRAK1, IRAK2, TRAF6, TAB1

Caption: Toll-like receptor signaling – general features of the canonical pathway. The myeloid differentiation primary response 88 (MyD88) is an innate immune signal transduction adaptor common for almost all TLR (except for the TLR3), which recruits interleukin 1 receptor-associated kinase (IRAK). The IRAK interacts with adapter protein tumor necrosis factor-associated factor 6 (TRAF6), leading to nuclear factor kappa light chain enhancer of activated B cells (NF-kB) translocation to the cellular nuclei. The TLRMyD88 signaling pathway results in increased pro-inflammatory cytokines and interferon production.
Paper: Impact of Immune System Activation and Vascular Impairment on Male and Female Sexual Dysfunction. Fabiano Calmasini, et al. Sex Med Rev. ;7(4):604-613. PMC6773509, F2
Pathway figure: Toll-like receptor signaling – general features of the canonical pathway
